Regulon: CtsR regulon
Species: Macrococcus caseolyticus JCSC5402
Database: RegPrecise 3
Biological process: Heat shock response
Effector: Heat shock
Regulator family: CtsR
Regulator locus tag: MCCL_1889
Regulog: CtsR - Staphylococcaceae
Regulator type: Transcription factor
Regulation mode: repressor
Size: 9 genes in 4 operons
Method: comparative genomics reconstruction; positions are relative to the first gene's start codon

Regulated operons:
- SA1838. Site: AATCAAAGAAGGTCAAA at -137 (score 5.7). Genes: SA1838 (MCCL_1712): hypothetical protein.
- groES-groEL. Site: TTTGACCTTCTTTGATT at -93 (score 6). Genes: groES (MCCL_1711): chaperonin GroES protein; groEL (MCCL_1710): chaperonin GroEL protein.
- ctsR-SA0481-SA0482-clpC-clpC. Site: AGTCAAAGAAGGTCAAA at -17 (score 6.1). Genes: ctsR (MCCL_1889): transcriptional regulator CtsR; SA0481 (MCCL_1888): UvrB/UvrC domain protein; SA0482 (MCCL_1887): putative ATP:guanido phosphotransferase; clpC (MCCL_1886): putative stress response-related Clp ATPas; clpC (MCCL_1885): putative stress response-related Clp ATPas.
- clpP. Site: TTTGACTATCTTTGACT at -73 (score 6). Genes: clpP (MCCL_0519): ATP-dependent protease proteolytic subunit ClpP.
